Organism: Pseudomonas aeruginosa PAO1
Source: CollecTF

Activated targets (1):
- exsC (PA1710), exoenzyme S synthesis protein ExsC: site AAAGTCTCTCAGTGACAAA at NC_002516.2:1855792-1855810, Beta-gal reporter assay, EMSA, Site directed mutagenesis, PMID 22408165

Regulon: ExsA regulon
Regulator gene: P26993, exoenzyme S transcriptional regulator ExsA
